Organism: Homo sapiens
EC: 2.7.1.134, 2.7.1.159
General function: Involved in catalytic activity
Specific function: Kinase that can phosphorylate various inositol polyphosphate such as Ins(3,4,5,6)P4 or Ins(1,3,4)P3. Phosphorylates Ins(3,4,5,6)P4 at position 1 to form Ins(1,3,4,5,6)P5. This reaction is thought to have regulatory importance, since Ins(3,4,5,6)P4 is an inhibitor of plasma membrane Ca(2+)-activated Cl(-) channels, while Ins(1,3,4,5,6)P5 is not. Also phosphorylates Ins(1,3,4)P3 on O-5 and O-6 to form Ins(1,3,4,6)P4, an essential molecule in the hexakisphosphate (InsP6) pathway. Also acts as an inositol polyphosphate phosphatase that dephosphorylate Ins(1,3,4,5)P4 and Ins(1,3,4,6)P4 to Ins(1,3,4)P3, and Ins(1,3,4,5,6)P5 to Ins(3,4,5,6)P4. May also act as an isomerase that interconverts the inositol tetrakisphosphate isomers Ins(1,3,4,5)P4 and Ins(1,3,4,6)P4 in the presence of ADP and magnesium. Probably acts as the rate-limiting enzyme of the InsP6 pathway. Modifies TNF-alpha-induced apoptosis by interfering with the activation of TNFRSF1A-associated death domain.
Domains: Ins134_P3_kin (PF05770)

Reactions
Adenosine triphosphate + D-myo-Inositol 3,4,5,6-tetrakisphosphate = ADP+1D-myo-inositol 1,3,4,5,6-pentakisphosphate (experimental data)
reaction R03428 (experimental data)
reaction R03429 (experimental data)
Adenosine triphosphate + D-myo-Inositol 3,4,5,6-tetrakisphosphate = ADP+myo-Inositol 1,3,4,5,6-pentakisphosphate (experimental data; R03479)

Pathways
Inositol phosphate metabolism (map00562); Inositol Phosphate Metabolism (SMP00462); Inositol phosphate metabolism (map00562); Phosphatidylinositol signaling system (map04070)

Associated metabolites
myo-Inositol 1,3,4,5-tetrakisphosphate; Inositol 1,3,4-trisphosphate; D-myo-Inositol 1,3,4,6-tetrakisphosphate; myo-Inositol 1,3,4,5,6-pentakisphosphate; D-myo-Inositol 3,4,5,6-tetrakisphosphate; Magnesium; Tetrahydropteridine; Adenosine triphosphate; ADP

Gene Ontology
Biological process: signal transduction; blood coagulation; inositol trisphosphate metabolic process
Cellular component: cytosol
Component: intracellular; cell part
Function: inositol tetrakisphosphate 1-kinase activity; inositol tetrakisphosphate kinase activity; inositol trisphosphate kinase activity; inositol or phosphatidylinositol kinase activity; inositol-1,3,4-trisphosphate 5/6-kinase activity; cation binding; adenyl ribonucleotide binding; adenyl nucleotide binding; atp binding; purine nucleoside binding; magnesium ion binding; binding; nucleoside binding; metal ion binding; catalytic activity; kinase activity; transferase activity, transferring phosphorus-containing groups; transferase activity; ion binding
Molecular function: hydrolase activity; isomerase activity; inositol tetrakisphosphate 1-kinase activity; inositol-1,3,4-trisphosphate 5-kinase activity; inositol-1,3,4-trisphosphate 6-kinase activity; catalytic activity; ATP binding; magnesium ion binding
Process: metabolic process; polyol metabolic process; inositol metabolic process; alcohol metabolic process; small molecule metabolic process; inositol phosphate metabolic process; inositol trisphosphate metabolic process

References
PMID 15489334, PMID 8662638, PMID 11042108, PMID 11533064, PMID 11909533, PMID 12324474, PMID 12925536, PMID 15762844, PMID 15837423, PMID 17616525

Protein: Inositol-tetrakisphosphate 1-kinase (gene ITPK1, UniProt Q13572, HMDBP07396, locus 14q31); also called Inositol 1,3,4-trisphosphate 5/6-kinase, Inositol-triphosphate 5/6-kinase, Ins(1,3,4)P(3) 5/6-kinase